One subsystem of Ponce-de-Léon2013 - Genome scale metabolic model for Blattabacterium cuenoti (iMP240) (BioModels MODEL1311070000), a genome-scale metabolic model of Blattabacterium cuenoti: 15 reactions and 11 genes.

reaction | equation | compartment | EC | gene rule | PMID
3-isopropylmalate dehydrogenase | 3-Carboxy-2-hydroxy-4-methylpentanoate_C7H10O5 + Nicotinamide adenine dinucleotide_C21H26N7O14P2 => 3-Carboxy-4-methyl-2-oxopentanoate_C7H8O5 + H+_H + Nicotinamide adenine dinucleotide - reduced_C21H27N7O14P2 | cytosol | 1.1.1.85 | BLBBGE_070 | -
2-Oxo-4-methyl-3-carboxypentanoate decarboxylation | 3-Carboxy-4-methyl-2-oxopentanoate_C7H8O5 + H+_H => 4-Methyl-2-oxopentanoate_C6H9O3 + CO2_CO2 | cytosol | 1.1.1.85 | BLBBGE_070 | -
leucine transaminase | 4-Methyl-2-oxopentanoate_C6H9O3 + L-Glutamate_C5H8NO4 <=> 2-Oxoglutarate_C5H4O5 + L-Leucine_C6H13NO2 | cytosol | 2.6.1.42 | BLBBGE_342 or BLBBGE_455 | -
isoleucine transaminase | 2-Oxoglutarate_C5H4O5 + L-Isoleucine_C6H13NO2 <=> (S)-3-Methyl-2-oxopentanoate_C6H9O3 + L-Glutamate_C5H8NO4 | cytosol | 2.6.1.42 | BLBBGE_455 | -
valine transaminase | 2-Oxoglutarate_C5H4O5 + L-Valine_C5H11NO2 <=> 3-Methyl-2-oxobutanoate_C5H7O3 + L-Glutamate_C5H8NO4 | cytosol | 2.6.1.42 | BLBBGE_455 | -
2-isopropylmalate synthase | 3-Methyl-2-oxobutanoate_C5H7O3 + Acetyl-CoA_C23H34N7O17P3S + H2O_H2O => 3-Carboxy-3-hydroxy-4-methylpentanoate_C7H10O5 + Coenzyme A_C21H32N7O16P3S + H+_H | cytosol | 4.1.3.12 | BLBBGE_067 | -
2-isopropylmalate hydratase | 2-Isopropylmaleate_C7H8O4 + H2O_H2O <=> 3-Carboxy-3-hydroxy-4-methylpentanoate_C7H10O5 | cytosol | 4.2.1.33 | BLBBGE_068 and BLBBGE_069 | -
2-aceto-2-hydroxybutanoate synthase | 2-Oxobutanoate_C4H5O3 + H+_H + Pyruvate_C3H3O3 => (S)-2-Aceto-2-hydroxybutanoate_C6H9O4 + CO2_CO2 | cytosol | 2.2.1.6 | BLBBGE_555 and BLBBGE_556 | -
ketol-acid reductoisomerase (2-Aceto-2-hydroxybutanoate) | (S)-2-Aceto-2-hydroxybutanoate_C6H9O4 + H+_H + Nicotinamide adenine dinucleotide phosphate - reduced_C21H26N7O17P3 => (R)-2,3-Dihydroxy-3-methylpentanoate_C6H11O4 + Nicotinamide adenine dinucleotide phosphate_C21H25N7O17P3 | cytosol | 1.1.1.86 | BLBBGE_554 | -
Dihydroxy-acid dehydratase (2,3-dihydroxy-3-methylpentanoate) | (R)-2,3-Dihydroxy-3-methylpentanoate_C6H11O4 => (S)-3-Methyl-2-oxopentanoate_C6H9O3 + H2O_H2O | cytosol | 4.2.1.9 | BLBBGE_557 | -
3-isopropylmalate dehydratase | 3-Carboxy-2-hydroxy-4-methylpentanoate_C7H10O5 <=> 2-Isopropylmaleate_C7H8O4 + H2O_H2O | cytosol | 4.2.1.33 | BLBBGE_068 and BLBBGE_069 | -
acetolactate synthase | H+_H + 2 Pyruvate_C3H3O3 => (S)-2-Acetolactate_C5H7O4 + CO2_CO2 | cytosol | 4.1.3.18 | BLBBGE_555 and BLBBGE_556 | -
acetohydroxy acid isomeroreductase | (S)-2-Acetolactate_C5H7O4 + H+_H + Nicotinamide adenine dinucleotide phosphate - reduced_C21H26N7O17P3 => (R)-2,3-Dihydroxy-3-methylbutanoate_C5H9O4 + Nicotinamide adenine dinucleotide phosphate_C21H25N7O17P3 | cytosol | 1.1.1.86 | BLBBGE_554 | -
dihydroxy-acid dehydratase (2,3-dihydroxy-3-methylbutanoate) | (R)-2,3-Dihydroxy-3-methylbutanoate_C5H9O4 => 3-Methyl-2-oxobutanoate_C5H7O3 + H2O_H2O | cytosol | 4.2.1.9 | BLBBGE_557 | -
L-threonine deaminase | L-Threonine_C4H9NO3 => 2-Oxobutanoate_C4H5O3 + Ammonium_H4N | cytosol | 4.3.1.19 | BLBBGE_553 | -

Genes: BLBBGE_555, BLBBGE_556, BLBBGE_557, BLBBGE_455, BLBBGE_070, BLBBGE_068, BLBBGE_069, BLBBGE_067, BLBBGE_554, BLBBGE_342, BLBBGE_553

Subsystem: Valine, Leucine, and Isoleucine Metabolism